SynGO synapse annotation of Rpl11
Organism: Rattus norvegicus
Type: Gene Ontology causal activity model
Rationale: 18/5/2018 Pim rule: NAS_CPLX_1 rationale: Ribosomes are present in the axonal compartment (Fig.1, RL22 used as marker protein using the RiboTag mouse line; electron and fluorescence microscopy) and protein translation is shown to occur in this compartment (PMID:27321671). RL11 is a generally accepted constituent of the ribosome. No functions of RL11 are known independent from the ribosomal complex. Inference to term "ribosome (GO:0005840)" part_of "presynapse (GO:0098793)" is trivial. C_ref CC: SynGO ID #1681 ("presynaptic ribosome") P_inf CC: SynGO ID #620 P_inf CC additional: - Bayes et al.(2012), PMID:23071613, TableS1, prep:psd - Collins et al.(2006), PMID:16635246, consensus, prep:psd - Distler et al.(2014), PMID:25211037, Table S1, prep:synapse Complex membership: RL10 protein is a fixed member of the 60S ribosomal subunit complex. - Shown in crystal structure (PMID:28138070, see Fig.1, name: ul5) - GO annotations to "structural constituent of ribosome (GO:0003735)" (ISO and IEA). Experimental description: "PSD fractions were prepared from rat forebrains largely as previously described (4, 9)." p. 21004 8/8/2017 Pim - Proteomics database search returned human RL11 protein, but this is a problem with the data base search configuration.
Gene products: Rpl11

Annotated activities:
1. activity of Rpl11 [author statement without traceable support: PMID 15020595]
   occurs in: ribosome (part of presynapse) [PMID 15020595]